Reaction: ATP + 2-Hydroxy-4-phosphonobutyric acid <-> ADP + 1-Phospho-2-hydroxy-4-phosphonobutyric acid (SABIO-RK)

Saccharomyces cerevisiae: phosphoglycerate kinase (EC 2.7.2.3), PGK1 (P00560). Source: The interaction of the phosphonate analogue of 3-phospho-D-glycerate with phosphoglycerate kinase (PMID 4463959).
  - 2-Hydroxy-4-phosphonobutyric acid + ATP => ADP + 1-Phospho-2-hydroxy-4-phosphonobutyric acid; rate law Michaelis-Menten; pH 8.5, 30 °C; Km(2-Hydroxy-4-phosphonobutyric acid) 0.00049 M, concentration(2-Hydroxy-4-phosphonobutyric acid) 5e-05 to 0.003 M, concentration(ATP) 0.002 M, kcat 145 s^-1
  - 2-Hydroxy-4-phosphonobutyric acid + ATP => 1-Phospho-2-hydroxy-4-phosphonobutyric acid + ADP; rate law Michaelis-Menten; pH 6.9, 30 °C; concentration(2-Hydroxy-4-phosphonobutyric acid) 0.0005 to 0.02 M, concentration(ATP) 0.002 M, kcat 153 s^-1, Km(2-Hydroxy-4-phosphonobutyric acid) 0.0063 M